Organism: Homo sapiens

Complexes listed under this subunit:
- [this subunit], IL34 [ICELLNET; PMID 26095744]
- [this subunit] x2 [PDB; PDB:3uf2, PDB:1hmc, PDB:5lxf]
- Macrophage colony-stimulating factor-1 receptor-ligand complex: CSF1R x2, [this subunit] x2 [ComplexPortal, PDB; PMID 14755292, 22153499, 18718581, 30618643; PDB:4wrm, PDB:4wrl]

Subunit: CSF1